A human disease entry

## Genes
  DSP (desmoplakin)

## Pathways
  Cytoskeleton in muscle cells (hsa04820)
  Cornified envelope formation (hsa04382)
  Cadherin signaling (hsa04519)

## Networks
  Cytoskeleton in muscle cells (nt06539)
  Cornified envelope formation (nt06545)
  Cadherin signaling (nt06549)

Name of this disease: Carvajal syndrome
KEGG disease H02094
Also called: Dilated cardiomyopathy with woolly hair and keratoderma
Category: Congenital malformation

Carvajal syndrome, also known as dilated cardiomyopathy with woolly hair and keratoderma (DCWHK) is an autosomal recessive disorder, manifesting with dilated left ventricular cardiomyopathy, woolly hair, and palmoplantar keratoma. Carvajal syndrome is considered as a variant of Naxos disease. It is caused by homozygous mutation in the gene coding for desmoplakin.

## Parent group
  Naxos disease

## Subgroups
  Dilated cardiomyopathy with woolly hair, keratoderma, and tooth agenesis

## Classification
  Human diseases in ICD-11 classification > 11 Diseases of the circulatory system > Diseases of the myocardium or cardiac chambers > BC43  Cardiomyopathy
  Pathway-based classification of diseases > Cellular processes > nt06549  Cadherin signaling
  Pathway-based classification of diseases > Cellular processes > nt06539  Cytoskeleton in muscle cells
  Pathway-based classification of diseases > Cellular processes > nt06545  Cornified envelope formation

## Cross-references
  ICD-11: BC43.6
  MeSH: C535581
  OMIM: 605676

## References
  Norgett EE et al. Recessive mutation in desmoplakin disrupts desmoplakin-intermediate filament interactions and causes dilated cardiomyopathy, woolly hair and keratoderma. Hum Mol Genet 9:2761-6 (2000) doi:10.1093/hmg/9.18.2761
  Boule S et al. Expanding the phenotype associated with a desmoplakin dominant mutation: Carvajal/Naxos syndrome associated with leukonychia and oligodontia. Int J Cardiol 161:50-2 (2012) doi:10.1016/j.ijcard.2012.06.068
  Protonotarios N and Tsatsopoulou A. Naxos disease and Carvajal syndrome: cardiocutaneous disorders that highlight the pathogenesis and broaden the spectrum of arrhythmogenic right ventricular cardiomyopathy. Cardiovasc Pathol 13:185-94 (2004) doi:10.1016/j.carpath.2004.03.609
